Reaction: NADH + benzene + H(+) + O2 = cis-1,2-dihydrobenzene-1,2-diol + NAD(+)
Mass and charge balanced.
Compounds:
- NADH (MNXM10; chebi:57945), C21H27N7O14P2, charge -2, SMILES NC(=O)C1=CN([C@@H]2O[C@H](COP(=O)([O-])OP(=O)([O-])OC[C@H]3O[C@@H](N4C=NC5=C4N=CN=C5N)[C@H](O)[C@@H]3O)[C@@H](O)[C@H]2O)C=CC1
- benzene (MNXM1651; chebi:16716), C6H6, charge 0, SMILES C1=CC=CC=C1
- H(+) (MNXM1; mnx:PROTON), H, charge 1, SMILES [H+]
- O2 (MNXM735438; chebi:15379), O2, charge 0, SMILES O=O
- cis-1,2-dihydrobenzene-1,2-diol (MNXM1731; chebi:16190), C6H8O2, charge 0, SMILES O[C@@H]1C=CC=C[C@@H]1O
- NAD(+) (MNXM8; chebi:57540), C21H26N7O14P2, charge -1, SMILES NC(=O)C1=CC=C[N+]([C@@H]2O[C@H](COP(=O)([O-])OP(=O)([O-])OC[C@H]3O[C@@H](N4C=NC5=C4N=CN=C5N)[C@H](O)[C@@H]3O)[C@@H](O)[C@H]2O)=C1

The same reaction in each source database:
- KEGG: Benzene + Oxygen + NADH + H+ <=> cis-1,2-Dihydrobenzene-1,2-diol + NAD+
- MetaCyc: H+ + dioxygen + NADH + benzene => NAD+ + (1R,2S)-cyclohexa-3,5-diene-1,2-diol
- Rhea: benzene + NADH + O2 + H(+) = cis-1,2-dihydrobenzene-1,2-diol + NAD(+)
- ModelSEED: NADH + O2 + H+ + Benzene = NAD + cis-Benzeneglycol

Names: benzene,NADH:oxygene 1,2-oxidoreductase; R03543; benzene 1,2-dioxygenase; benzene dioxygenase; benzene hydroxylase; benzene,NADH:oxygen oxidoreductase (1,2-hydroxylating)
EC numbers: 1.14.12.3 (benzene 1,2-dioxygenase)
Source identifiers: KEGG R03543, MetaCyc BENZENE-12-DIOXYGENASE-RXN, Rhea 13813, ModelSEED rxn02526
MetaNetX MNXR108238
